Kinetic measurements of one enzymatic reaction
Homo sapiens: acyl-CoA hydrolase (EC 3.1.2.20), ACOT13 (Q9NPJ3). Source: The mechanisms of human hotdog-fold thioesterase 2 (hTHEM2) substrate recognition and catalysis illuminated by a structure and function based analysis (PMID 19170545).
  - forward direction; rate law Michaelis-Menten; recombinant; pH 7.5, 25 °C; kcat/Km(2-Hydroxybutyryl-CoA) 1600 M^-1 s^-1, kcat 0.18 ± 0.01 s^-1, Km(2-Hydroxybutyryl-CoA) 0.00011 ± 2e-05 M
Mus musculus: Thiolester hydrolases (EC 3.1.2), Acot13 (Q9CQR4). Source: Thioesterase superfamily member 2 (Them2)/acyl-CoA thioesterase 13 (Acot13): a homotetrameric hotdog fold thioesterase with selectivity for long-chain fatty acyl-CoAs (PMID 19405909).
  - forward direction; rate law Michaelis-Menten; recombinant; pH 7.5, 37 °C; concentration(2-Hydroxybutyryl-CoA) 0 to 0.0001 M, kcat 0.046 s^-1, Km(2-Hydroxybutyryl-CoA) 0.0001628 M, Vmax 7.567e-07 mol s^-1 g^-1, kcat/Km(2-Hydroxybutyryl-CoA) 280 M^-1 s^-1

Reaction: H2O + 2-Hydroxybutyryl-CoA <-> Coenzyme A + 2-Hydroxybutyrate (SABIO-RK)